Reaction: H2O + Bis(2-hydroxyethyl) terephthalate <-> Glycol + Mono(2-hydroxyethyl) terephthalate (SABIO-RK)

Ideonella sakaiensis: mono(ethylene terephthalate) hydrolase (EC 3.1.1.102), ISF6_0224 (A0A0K8P8E7). Source: A bacterium that degrades and assimilates poly(ethylene terephthalate) (PMID 26965627).
  Bis(2-hydroxyethyl) terephthalate + H2O => Mono(2-hydroxyethyl) terephthalate + Glycol; rate law Michaelis-Menten; recombinant; pH 7, 30 °C; kcat 0.1 ± 0.004 s^-1, concentration(unknown compound) 2e-09 M, concentration(Bis(2-hydroxyethyl) terephthalate) 0.0009 M
Thermobifida fusca: mono(ethylene terephthalate) hydrolase (EC 3.1.1.102), cut2 (E5BBQ3).
  Bis(2-hydroxyethyl) terephthalate + H2O => Mono(2-hydroxyethyl) terephthalate + Glycol; rate law Michaelis-Menten; recombinant; pH 8.5, 60 °C; concentration(Bis(2-hydroxyethyl) terephthalate) 0 to 0.07 M, concentration(unknown compound) 0.005 mg/ml, kcat 26.76 ± 0.85 s^-1, Km(Bis(2-hydroxyethyl) terephthalate) 0.0397 ± 0.0025 M, Vmax 4.18e-06 ± 1.33e-07 M s^-1